Pneumoviridae nucleoprotein
KEGG ortholog K27581
Symbol: N

Functional classification
KEGG Orthology (KO) > Brite Hierarchies > Viral protein families > Viral proteins
Viral proteins > -ssRNA viruses > Human respiratory syncytial virus (Human orthopneumovirus)

References
Collins PL et al. Correct sequence for the major nucleocapsid protein mRNA of respiratory syncytial virus. Virology 146:69-77 (1985) PMID:3839952
Fearns R et al. Increased expression of the N protein of respiratory syncytial virus stimulates minigenome replication but does not alter the balance between the synthesis of  mRNA and antigenome. Virology 236:188-201 (1997) PMID:9299631
Alvarez Paggi D et al. A conformational switch balances viral RNA accessibility and protection in a nucleocapsid ring model. Arch Biochem Biophys 671:77-86 (2019) doi:10.1016/j.abb.2019.06.005
